Organism: Homo sapiens
Source: HumanCyc (gene list; steps from MetaCyc)

Steps:
1. thiamine diphosphate + ATP => thiamine triphosphate + ADP (EC 2.7.4.15)
   follows step 2
2. H2O + thiamine triphosphate => H+ + phosphate + thiamine diphosphate (EC 3.6.1.28)

Genes (1): THTPA

The pathway described above is: thiamine triphosphate metabolism

Identifier: PWY-7369
Synonyms: thiamin triphosphate metabolism
Pathway class: Metabolite Interconversion
Linked pathways: thiamine diphosphate -> thiamine diphosphate biosynthesis IV (eukaryotes)
Expected taxonomic range: Eukaryota; Bacteria; Fungi
